MNXR159847: O-antigen group O:16 polymerase yielding a short O antigen length (15 repeat units)

Reaction: Periplasmic O antigen group O:16 polysaccharide with a short chain length (15 repeat units) (MNXM1092293) + 4 undecaprenyl diphosphate (MNXM1364680) = 5 Cytoplasmic O antigen group O:16 repeat unit on undecaprenyl diphosphate carrier (MNXM1094360)
Not balanced or not checked.
Compounds:
- Periplasmic O antigen group O:16 polysaccharide with a short chain length (15 repeat units) (MNXM1092293; biggM:OA16_ST)
- undecaprenyl diphosphate (MNXM1364680; chebi:53042), C55H92O7P2, charge 0, SMILES CC(C)=CCCC(C)=CCCC(C)=CCCC(C)=CCCC(C)=CCCC(C)=CCCC(C)=CCCC(C)=CCCC(C)=CCCC(C)=CCCC(C)=CCOP(=O)(O)OP(=O)(O)O
- Cytoplasmic O antigen group O:16 repeat unit on undecaprenyl diphosphate carrier (MNXM1094360; biggM:udcdpgalnac_a1_3_fuc_a1_3_man_a1_6_galnac_a1_3_fuc)

The same reaction in each source database:
- BiGG OA16PST (O-antigen group O:16 polymerase yielding a short O antigen length (15 repeat units)): 4 Undecaprenyl diphosphate + Periplasmic O antigen group O:16 polysaccharide with a short chain length (15 repeat units) = 5 Cytoplasmic O antigen group O:16 repeat unit on undecaprenyl diphosphate carrier
